Candidate Homo sapiens genes, from OCR of the figure and alias matching: ACE2, CD4, JAK1, JAK2, TYK2, STAT2, IRF9, MAVS, IRF3

Caption: Summary of immunopathogenesis in early and late SARS-CoV-2 infections. (a) Early in the lung compartment, activated macrophages, neutrophils, NK cells, and T CD4+ helper cells release an exacerbated production of an immune mediator called “cytokine storm” that contributes to lung damage. Entry of T CD4+ helper cells is facilitated not just for ACE2 and CD147 receptors, which may contribute to carrying virus to other organs. (b) Still in the early phase, virus-cell interaction leads to an innate cellular response. During viral replication, dsRNA is recognized by RIG-I that interacts with MAVs leading to the activation of NF-κB transcription factors and IRF which induce the expression of IFNs and proinflammatory cytokines. However, SARS-CoV-2 can evade PRRP recognition shielding dsRNA by membrane-bound compartments that form during viral replication. (c) Following IFN release, the first activated pathway is type I IFN. IFN-α/β interaction with IFNAR receptor activates TYK-2 and JAK-1. This interaction could be blocked by SARS-CoV-2 by viral ORF3 and NSP. Virus can interact directly with STAT1 inhibiting interaction with STAT2 and IRF9. Next, type III IFN (IFN-λ) interaction with IFNLR/IL-10R leads to activation of TYK-2 and JAK-1, followed by STAT2-IRF9 interaction. Both type I and III IFN pathways activate IRF3, which is a target of viral NSP proteins. The last IFN pathway activated after SARS-CoV-2 infections is type II IFN (IFN-γ), related to adaptive responses. IFN-γ interaction with IFNGR receptor activates JAK-1 and JAK-2, followed by STAT1, target of viral evasion by NSP. All IFN pathways lead to expression of antiviral ISGFs. (d) Finally, the cellular profiles change to adaptive immune response with B cell expansion and specific antibody production. At this time, CD8 T cells are activated as a cytotoxic phenotype, and CD4 T cells differentiate in Th1 cells that help viral elimination, as well as inflammatory phenotypes Th2 and Th17. Created with BioRender.com.
Paper: Cellular and Molecular Immunology Approaches for the Development of Immunotherapies against the New Coronavirus (SARS-CoV-2): Challenges to Near-Future Breakthroughs. Juliana Gil Melgaço, et al. J Immunol Res. 2020;2020:8827670. PMC7753942, F2
Pathway figure: Summary of immunopathogenesis in early and late SARS-CoV-2 infections
